A mathematical model (Cavia porcellus)

Compartments: SR (size 0.052) GO:0016529; cytoplasm (size 1) GO:0005737

Species
- Ca_SR_Total: symbol mwd805cc43_4a96_472f_a894_c119a6aa895f; in SR; initial 0.00165; CHEBI:29108
- Ca_SR: symbol mw447078ee_8bc8_4358_abcd_ade10dba93b0; in SR; initial 7.8e-06; fixed; CHEBI:29108
- Ca_i_Total: symbol mw40a96ef6_32da_46d1_9712_4f53f60bad43; in cytoplasm; initial 7.5e-06; CHEBI:29108
- Ca_i: symbol mwe1a0a651_d2d5_4f75_8d45_9336c60eb9a6; in cytoplasm; initial 7.5e-08; fixed; CHEBI:29108
- caff: symbol mw168e0d8a_b9f7_4d4c_b437_a81206c5d381; in cytoplasm; initial 0; CHEBI:27732

Reactions
1. J3: Ca_i_Total + Ca_i => Ca_SR_Total + Ca_i
   rate = parameter_3 * mwe1a0a651_d2d5_4f75_8d45_9336c60eb9a6^parameter_8 / (parameter_7^parameter_8 + mwe1a0a651_d2d5_4f75_8d45_9336c60eb9a6^parameter_8)
   GO:0070296, GO:0051481
2. J2: Ca_SR_Total + Ca_SR + Ca_i => Ca_i_Total + Ca_SR + Ca_i
   rate = parameter_2 * parameter_5^parameter_6 * parameter_23 * (mw447078ee_8bc8_4358_abcd_ade10dba93b0 - mwe1a0a651_d2d5_4f75_8d45_9336c60eb9a6)
   GO:0060316, GO:0006816
3. J1: Ca_i_Total + Ca_i => Ca_i
   rate = mw44539b83_caa2_4da5_bae0_a8dcf7439431 * parameter_1 * (mwe1a0a651_d2d5_4f75_8d45_9336c60eb9a6 - parameter_4 / parameter_9) / mw44539b83_caa2_4da5_bae0_a8dcf7439431
   GO:0006816, GO:0051481

Rules and equations
- parameter_24 = parameter_15 * (parameter_14 - parameter_25)
- parameter_26 = mwd805cc43_4a96_472f_a894_c119a6aa895f + parameter_24 + parameter_14
- mwe1a0a651_d2d5_4f75_8d45_9336c60eb9a6 = mw40a96ef6_32da_46d1_9712_4f53f60bad43 / parameter_9
- mw447078ee_8bc8_4358_abcd_ade10dba93b0 = (parameter_26 - (parameter_26^2 - 4 * mwd805cc43_4a96_472f_a894_c119a6aa895f * parameter_14)^(1 / 2)) / 2
- parameter_22 = (parameter_2 * parameter_5^parameter_6 * (parameter_4 / parameter_9)^parameter_10 * (parameter_25 - parameter_4 / parameter_9) * ((parameter_4 / parameter_9)^parameter_8 + parameter_7^parameter_8) / (parameter_3 * (parameter_4 / parameter_9)^parameter_8) - (parameter_4 / parameter_9)^parameter_10)^(1 / parameter_10)
- parameter_23 = (mwe1a0a651_d2d5_4f75_8d45_9336c60eb9a6 * (1 + parameter_11 * mw168e0d8a_b9f7_4d4c_b437_a81206c5d381))^parameter_10 / (parameter_22^parameter_10 + (mwe1a0a651_d2d5_4f75_8d45_9336c60eb9a6 * (1 + parameter_11 * mw168e0d8a_b9f7_4d4c_b437_a81206c5d381))^parameter_10)

Parameters
parameter_1 (a) = 35; parameter_2 (b) = 65; parameter_3 (c) = 1.125e-05; parameter_4 (Ca_i_basal) = 7.5e-06; parameter_5 (gamma) = 0.052; parameter_6 (nv) = 1.7; parameter_7 (Ks) = 3e-07; parameter_8 (ns) = 2; parameter_9 (B) = 100; parameter_10 (nf) = 1.8; parameter_11 (kf) = 4000; parameter_14 (KR) = 0.0001515
parameter_15 (csq) = 10; parameter_25 (Ca_SR_basal) = 0.00015

Events
- Caff_ON: when time > 10, set mw168e0d8a_b9f7_4d4c_b437_a81206c5d381 = 0.02
- Caff_OFF: when time > 15, set mw168e0d8a_b9f7_4d4c_b437_a81206c5d381 = 0

This is Rosas2015 - Caffeine-induced luminal SR calcium changes (BioModels BIOMD0000000601).

Organism: Cavia porcellus
Publication: PMID 26390403
Annotated as: GO:0014808

This SBML model reproduced the calcium release from SR by application of 20 mM or 2mM caffeine, described in the paper.
* Ca_i_Total and Ca_SR_Total respectively represent the total calcium concentration in the sarcoplasm and in the sarcoplasmic reticulum.
* Ca_i and Ca_SR respectively represent the free calcium concentration in the sarcoplasm and the sarcoplasmic reticulum.
* J1 is the calcium flux due to all mechanisms (except SERCA pumps) that remove the excess of calcium from the sarcoplasm.
* J2 is the calcium flux from the reticulum to the sarcoplasm via the ryanodine receptors (RyR) present in the reticulum membrane.
* J3 is the calcium flux from the sarcoplasm to the reticulum by the SERCA pumps located in the reticulum membrane.
*The parameters are a, b, B c, Ca_i_basal, Ca_SR_basal, caff, csq, gamma, KC, kf, KR, Ks, nf, ns and nv.
* The value of KC for the model were calculated for J2=J3, after substituting Ca_i=Ca_i_basal, Ca_SR=Ca_SR_basal and caff=0.
* Po represents the RyR open probability based on CICR.
* Caffeine (caff)** increases the calcium affinity of smooth muscle's RyR so they open even when calcium is at basal level.
** Due to caffeine-induced calcium release, a 5 seconds pulse of caffeine (20 mM) was applied (event called Caff_ON) at 10 seconds after the simulation starts. The event called Caff_OFF starts when the pulse of caffeine finished (caff=0).
* PE denotes the concentration of calcium binding sites.
* Xi=Ca_SR_Total+PE+KR
*In order to reproduce the dynamics of calcium following the application of 2 mM of caffeine, the value of some parameters needs to be change: b=35, Ca_i_basal=9.257e-6, gamma=7.45, caff=0.002 and the initial condition for Ca_i_Total=9.257e-6.
*The unit of the calcium concentration is mol/L.
* The unit of time is second.
*The original SBML code was exported from COPASI 4.12 (Build 81).